# NigR regulon

Organism: Lactobacillus johnsonii NCC 533
Source: RegPrecise 3
Regulator type: Transcription factor
Regulation mode: repressor
Size: 12 genes in 2 operons
Method: comparative genomics reconstruction; positions are relative to the first gene's start codon

Regulated operons:
- nigB-nigC-nigD-nigA-ogl-nigR. Sites: AACTTAAAACGTTTCAAGTT at -101 (score 6.9); TATTTAAAACGTTTAGATTT at -35 (score 5). Genes: nigB (LJ0739): Nigerose-specific PTS system, EIIB component; nigC (LJ0740): Nigerose-specific PTS system, EIIC component; nigD (LJ0741): Nigerose-specific PTS system, EIID component; nigA (LJ0742): Nigerose-specific PTS system, EIIA component; ogl (LJ0743): Cytoplasmic oligo-1,6-glucosidase (EC 3.2.1.10), family 13 of glycosyl hydrolase; nigR (LJ0744): Nigerose utilization repressor, LacI family.
- nigB-nigC-nigD-nigA-ogl-nigR. Site: AACTTAAAACGTTTCAAGTT at -101 (score 6.9). Genes: nigB (LJ0739): Nigerose -specific PTS system, EIIB component; nigC (LJ0740): Nigerose-specific PTS system, EIIC component; nigD (LJ0741): Nigerose-specific PTS system, EIID component; nigA (LJ0742): Nigerose-specific PTS system, EIIA component; ogl (LJ0743): Cytoplasmic oligo-1,6-glucosidase (EC 3.2.1.10), family 13 of glycosyl hydrolase; nigR (LJ0744): Nigerose utilization regulator, LacI family.

Biological process: Nigerose utilization
Effector: Nigerose-6-phosphate
Regulator family: LacI
Regulator locus tag: LJ0744
Regulog: NigR - Lactobacillaceae
